Reaction: Thymophthalein + 2 H(+) + phosphate = Thymolphthalein monophosphate + H2O
Mass and charge balanced.
Compounds:
- Thymophthalein (MNXM169238; chebi:192239), C28H30O4, charge 0, SMILES CC1=C(C2(C3=C(C)C=C(O)C(C(C)C)=C3)OC(=O)C3=C2C=CC=C3)C=C(C(C)C)C(O)=C1
- H(+) (MNXM1; mnx:PROTON), H, charge 1, SMILES [H+]
- phosphate (MNXM9; chebi:43474), HO4P, charge -2, SMILES [H]OP(=O)([O-])[O-]
- Thymolphthalein monophosphate (MNXM169239; sabiorkM:23146), C28H31O7P, charge 0, SMILES CC1=CC(O)=C(C(C)C)C=C1C1(C2=CC(C(C)C)=C(OP(=O)(O)O)C=C2C)OC(=O)C2=CC=CC=C21
- H2O (WATER; mnx:WATER), H2O, charge 0, SMILES [H]O[H]

The same reaction in each source database:
- SABIO-RK: H2O + Thymolphthalein monophosphate = Phosphate + Thymolphthalein

Names: acid phosphatase
EC numbers: 3.1.3.2 (acid phosphatase)
Source identifiers: SABIO-RK 8072
MetaNetX MNXR133670
